Selenocysteinyl-tRNA(Sec) biosynthesis in Rickettsia prowazekii (strain Madrid E)

Class: Aminoacyl-tRNA biosynthesis

Sub-pathway: L-seryl-tRNA(Sec) from L-serine and tRNA(Sec)
Step 1 of 1: Serine--tRNA ligase, gene serS (RP783), UniProt Q9ZCG5, EC 6.1.1.11
  tRNA(Ser) + L-serine + ATP = L-seryl-tRNA(Ser) + AMP + diphosphate + H(+) [RHEA:12292]
  tRNA(Sec) + L-serine + ATP = L-seryl-tRNA(Sec) + AMP + diphosphate + H(+) [RHEA:42580]
  Location: Cytoplasm
  Evidence for the pathway: by sequence model
